RPL23AP93 (Homo sapiens): relations recorded in Comparative Toxicogenomics Database

RPL23AP93 is affected by S-(1,2-dichlorovinyl)-L-cysteine [PMID 35811015]; lipopolysaccharide [PMID 35811015].